Organism: Homo sapiens
Source: Surfaceome, functional category of intercellular communication
Parent category: receptor

Members (40):
1. CNTFR, CSF2RA, CSF2RB, CSF3R, EPOR, GHR, IL11RA, IL12RB1, IL12RB2, IL13RA1, IL13RA2, IL15RA, IL18R1, IL18RAP, IL1R1, IL1R2, IL1RAP, IL1RAPL1, IL1RAPL2, IL1RL1, IL1RL2, IL21R, IL23R, IL2RA, IL2RB, IL2RG, IL31RA, IL3RA, IL4R, IL5RA, IL6R, IL6ST, IL7R, IL9R, LEPR, LIFR, MPL, OSMR, PRLR, SIGIRR

Category: type1